MNXR182336: RXN-9159.c.metaexp.NAD_NADH

Reaction: NADH (MNXM10) + H(+) (MNXM1) + CDP-4-dehydro-3,6-dideoxy-alpha-D-glucose (MNXM736332) = CDP-alpha-D-paratose (MNXM726906) + NAD(+) (MNXM8)
Mass and charge balanced.
Compounds:
- NADH (MNXM10; chebi:57945), C21H27N7O14P2, charge -2, SMILES NC(=O)C1=CN([C@@H]2O[C@H](COP(=O)([O-])OP(=O)([O-])OC[C@H]3O[C@@H](N4C=NC5=C4N=CN=C5N)[C@H](O)[C@@H]3O)[C@@H](O)[C@H]2O)C=CC1
- H(+) (MNXM1; mnx:PROTON), H, charge 1, SMILES [H+]
- CDP-4-dehydro-3,6-dideoxy-alpha-D-glucose (MNXM736332; chebi:70783), C15H21N3O14P2, charge -2, SMILES C[C@H]1O[C@H](OP(=O)([O-])OP(=O)([O-])OC[C@H]2O[C@@H](N3C=CC(N)=NC3=O)[C@H](O)[C@@H]2O)[C@H](O)CC1=O
- CDP-alpha-D-paratose (MNXM726906; chebi:70785), C15H23N3O14P2, charge -2, SMILES C[C@H]1O[C@H](OP(=O)([O-])OP(=O)([O-])OC[C@H]2O[C@@H](N3C=CC(N)=NC3=O)[C@H](O)[C@@H]2O)[C@H](O)C[C@@H]1O
- NAD(+) (MNXM8; chebi:57540), C21H26N7O14P2, charge -1, SMILES NC(=O)C1=CC=C[N+]([C@@H]2O[C@H](COP(=O)([O-])OP(=O)([O-])OC[C@H]3O[C@@H](N4C=NC5=C4N=CN=C5N)[C@H](O)[C@@H]3O)[C@@H](O)[C@H]2O)=C1

The same reaction in each source database:
- ModelSEED rxn37408 (RXN-9159.c.metaexp.NAD_NADH): NADH + H+ + CDP-4-dehydro-3,6-dideoxy-D-glucose = NAD + CDPparatose
